Curated chemical-gene interactions, Comparative Toxicogenomics Database
Organism: organism not stated

Effects on cell and tissue processes:
- the compound results in increased positive regulation of intracellular estrogen receptor signaling pathway (PMID 30192161)

Compound: 4-cumylphenol (MeSH C516284)
